2alpha-hydroxyl, 4beta-carboxyl motiol + 4 reduced [NADPH--hemoprotein reductase] + 4 O2 = polytolypin + 4 oxidized [NADPH--hemoprotein reductase] + 5 H2O + 5 H(+)
Rhea reaction RHEA:80227

Left side:
- 2alpha-hydroxyl, 4beta-carboxyl motiol [2α-hydroxyl, 4β-carboxyl motiol]: CHEBI:231460; formula C30H47O4, charge -1; SMILES CC(C)[C@H]1CC[C@@H]2[C@]1(C)CC[C@]1(C)C3=CC[C@@H]4[C@](C)(C[C@@H](O)[C@H](O)[C@@]4(C)C(=O)[O-])[C@H]3CC[C@@]21C
- 4 x reduced [NADPH--hemoprotein reductase]: GENERIC:11964; reactive part FMNH2 (CHEBI:57618)
- 4 x O2 [dioxygen]: CHEBI:15379; formula O2, charge 0; SMILES O=O
Right side:
- polytolypin [polytolypin(2−)]: CHEBI:231461; formula C30H44O7, charge -2; SMILES CC(C)[C@H]1CC[C@@H]2[C@]1(C)CC[C@]1(C)C3=CC[C@H]4[C@](C)(C(=O)[O-])[C@@H](O)[C@H](O)[C@@H](O)[C@]4(C(=O)[O-])[C@H]3CC[C@@]21C
- 4 x oxidized [NADPH--hemoprotein reductase]: GENERIC:11965; reactive part FMN (CHEBI:58210)
- 5 x H2O [water]: CHEBI:15377; formula H2O, charge 0; SMILES O
- 5 x H(+) [hydron]: CHEBI:15378; formula H, charge 1; SMILES [H+]
Reaction SMILES (left to right): [H][C@@]12CC[C@H](C(C)C)[C@@]1(C)CC[C@]1(C)/C3=C/C[C@]4([H])[C@](C)(C[C@@H](O)[C@H](O)[C@@]4(C)C(=O)[O-])[C@@]3([H])CC[C@@]21C.CC1=C(C)C=C2C(=C1)NC1=C(NC(=O)NC1=O)N2C[C@H](O)[C@H](O)[C@H](O)COP(=O)([O-])[O-].CC1=C(C)C=C2C(=C1)NC1=C(NC(=O)NC1=O)N2C[C@H](O)[C@H](O)[C@H](O)COP(=O)([O-])[O-].CC1=C(C)C=C2C(=C1)NC1=C(NC(=O)NC1=O)N2C[C@H](O)[C@H](O)[C@H](O)COP(=O)([O-])[O-].CC1=C(C)C=C2C(=C1)NC1=C(NC(=O)NC1=O)N2C[C@H](O)[C@H](O)[C@H](O)COP(=O)([O-])[O-].O=O.O=O.O=O.O=O>>[H][C@@]12CC[C@H](C(C)C)[C@@]1(C)CC[C@]1(C)/C3=C/C[C@]4([H])[C@](C(=O)[O-])([C@H](O)[C@@H](O)[C@H](O)[C@@]4(C)C(=O)[O-])[C@@]3([H])CC[C@@]21C.CC1=C(C)C=C2C(=C1)/N=C1/C(=O)[N-]C(=O)N=C1N2C[C@H](O)[C@H](O)[C@H](O)COP(=O)([O-])[O-].CC1=C(C)C=C2C(=C1)/N=C1/C(=O)[N-]C(=O)N=C1N2C[C@H](O)[C@H](O)[C@H](O)COP(=O)([O-])[O-].CC1=C(C)C=C2C(=C1)/N=C1/C(=O)[N-]C(=O)N=C1N2C[C@H](O)[C@H](O)[C@H](O)COP(=O)([O-])[O-].CC1=C(C)C=C2C(=C1)/N=C1/C(=O)[N-]C(=O)N=C1N2C[C@H](O)[C@H](O)[C@H](O)COP(=O)([O-])[O-].[H]O[H].[H]O[H].[H]O[H].[H]O[H].[H]O[H].[H+].[H+].[H+].[H+].[H+]
Status: approved, chemically balanced.

Enzymes curated in Swiss-Prot (1 proteins, 1 organisms):
- Polytolypa hystricis (strain UAMH7299): polE, Cytochrome P450 monooxygenase polE (A0A2B7YEF7; physiological direction left-to-right; experimental; PMID:36602159)

Literature: PMID:36602159
